Transport systems of one family in the Transporter Classification Database (Porters (uniporters, symporters, antiporters)).

Protein: pcoD (Q47455) - Copper resistance protein D - Escherichia coli - 8 TMS - Cell inner membrane / Multi-pass membrane protein

Protein: copD (P12377) - Copper resistance protein D - Pseudomonas syringae pv. tomato - 8 TMS - Cell inner membrane / Multi-pass membrane protein

Protein: D5RQT3 - Copper resistance protein D - Roseomonas cervicalis ATCC 49957 - 8 TMS

Protein: yebZ (P76278) - Copper transporter YebZ - Escherichia coli (strain K12) - 8 TMS - Cell inner membrane / Multi-pass membrane protein

Proteins: Q4KDN3 - Copper resistance protein CopC - Pseudomonas fluorescens (strain Pf-5 / ATCC BAA-477); Q4KCN4 - Copper resistance protein A - Pseudomonas fluorescens (strain Pf-5 / ATCC BAA-477) - 1 TMS; Q4KDN4 - Copper resistance protein D - Pseudomonas fluorescens (strain Pf-5 / ATCC BAA-477) - 8 TMS

Protein: BAP68000.1 - copper resistance protein D precursor - Acinetobacter baumannii - 8 TMS

Protein: Q2J5C0 - Copper resistance protein CopC - Frankia sp. (strain CcI3) - 10 TMS

Protein: F8B006 - Copper resistance protein CopC - Frankia symbiont subsp. Datisca glomerata - 9 TMS

Proteins: E3JCT1 - Copper resistance D domain protein - Frankia sp. (strain EuI1c) - 9 TMS; E3IZF5 - Copper resistance protein CopC - Frankia sp. (strain EuI1c)

Protein: Q3INA7 - CopCD domain protein - Natronomonas pharaonis (strain ATCC 35678 / DSM 2160) - 8 TMS

Protein: F0J330 - Putative copper resistance protein - Acidiphilium multivorum (strain DSM 11245 / JCM 8867 / AIU301) - 8 TMS

Protein: I3TSC5 - Uncharacterized protein - Tistrella mobilis (strain KA081020-065) - 4 TMS

Substrates: copper atom
Protein: ATQ66672.1

Protein: Q2J989 - Copper resistance D - Frankia sp. (strain CcI3) - 16 TMS

Protein: E3IZF4 - Cytochrome c oxidase caa3-type, assembly factor CtaG-related protein - Frankia sp. (strain EuI1c) - 16 TMS

Protein: E5E91_RS14780 (Q9RYL4) - Uncharacterized protein - Deinococcus radiodurans (strain ATCC 13939 / DSM 20539 / JCM 16871 / LMG 4051 / NBRC 15346 / NCIMB 9279 / R1 / VKM B-1422) - 8 TMS

Protein: M2YZE6 - Uncharacterized protein - Rhodococcus ruber BKS 20-38 - 3 TMS

Protein: Q7USM6 - Putative uncharacterized protein - Rhodopirellula baltica (strain SH1) - 5 TMS

Protein: I7FMZ7 - Copper resistance D - Mycobacterium smegmatis (strain ATCC 700084 / mc(2)155) - 9 TMS

Protein: D5UX71 - Copper resistance D domain-containing protein - Tsukamurella paurometabola (strain ATCC 8368 / DSM 20162 / JCM 10117 / NBRC 16120 / NCTC 13040) - 7 TMS

Protein: Q8NMV8 - ABC-type transporter, permease components - Corynebacterium glutamicum (strain ATCC 13032 / DSM 20300 / JCM 1318 / LMG 3730 / NCIMB 10025) - 16 TMS

Protein: A4QA60 - Uncharacterized protein - Corynebacterium glutamicum (strain R) - 16 TMS

Protein: I0I313 - Uncharacterized protein - Caldilinea aerophila (strain DSM 14535 / JCM 11387 / NBRC 104270 / STL-6-O1) - 7 TMS

Protein: D3DK25 - Uncharacterized protein - Hydrogenobacter thermophilus (strain DSM 6534 / IAM 12695 / TK-6) - 4 TMS

Protein: D5QHE9 - Putative integral membrane protein - Gluconacetobacter hansenii ATCC 23769 - 4 TMS

Protein: C7P4Y1 - Uncharacterized protein - Halomicrobium mukohataei (strain ATCC 700874 / DSM 12286 / JCM 9738 / NCIMB 13541) - 3 TMS

Name of this entry: Family 2.A.139 (TC 2.A.139).